Causal activity model. Organism: Saccharomyces cerevisiae S288C.

1. acetolactate synthase activity, enabled by CPX-3034 [automatically integrated combinatorial: GO_REF:0000123]
   pyruvate + hydron => carbon dioxide + (2S)-2-hydroxy-2-methyl-3-oxobutanoate [GO_REF:0000123]
   occurs in: cytosol [GO_REF:0000123]
   part of: branched-chain amino acid biosynthetic process [GO_REF:0000123]
   provides input for step 2 (ILV5 ketol-acid reductoisomerase activity) [automatically integrated combinatorial: GO_REF:0000123]

2. ketol-acid reductoisomerase activity, enabled by ILV5 [automatically integrated combinatorial: GO_REF:0000123]
   hydron + NADPH(4-) + (2S)-2-hydroxy-2-methyl-3-oxobutanoate => (R)-2,3-dihydroxy-3-methylbutanoate + NADP(3-) [GO_REF:0000123]
   occurs in: cytosol [GO_REF:0000123]
   part of: branched-chain amino acid biosynthetic process [GO_REF:0000123]
   provides input for step 3 (ILV3 dihydroxy-acid dehydratase activity) [automatically integrated combinatorial: GO_REF:0000123]

3. dihydroxy-acid dehydratase activity, enabled by ILV3 [automatically integrated combinatorial: GO_REF:0000123]
   (R)-2,3-dihydroxy-3-methylbutanoate => 3-methyl-2-oxobutanoate + water [GO_REF:0000123]
   occurs in: cytosol [GO_REF:0000123]
   part of: branched-chain amino acid biosynthetic process [GO_REF:0000123]
   provides input for step 7 (LEU4 2-isopropylmalate synthase activity) [automatically integrated combinatorial: GO_REF:0000123]; step 6 (BAT1 L-isoleucine:2-oxoglutarate transaminase activity) [automatically integrated combinatorial: GO_REF:0000123]; step 5 (BAT2 L-isoleucine:2-oxoglutarate transaminase activity) [automatically integrated combinatorial: GO_REF:0000123]; step 4 (LEU9 2-isopropylmalate synthase activity) [automatically integrated combinatorial: GO_REF:0000123]

4. 2-isopropylmalate synthase activity, enabled by LEU9 [automatically integrated combinatorial: GO_REF:0000123]
   3-methyl-2-oxobutanoate + acetyl-CoA(4-) + water => (2S)-2-isopropylmalate(2-) + coenzyme A(4-) + hydron [GO_REF:0000123]
   occurs in: cytosol [GO_REF:0000123]
   part of: branched-chain amino acid biosynthetic process [GO_REF:0000123]
   provides input for step 8 (LEU1 3-isopropylmalate dehydratase activity) [automatically integrated combinatorial: GO_REF:0000123]

5. L-isoleucine:2-oxoglutarate transaminase activity, enabled by BAT2 [automatically integrated combinatorial: GO_REF:0000123]
   3-methyl-2-oxobutanoate + L-glutamate(1-) => L-valine zwitterion + 2-oxoglutarate(2-) [GO_REF:0000123]
   occurs in: cytosol [GO_REF:0000123]
   part of: branched-chain amino acid biosynthetic process [GO_REF:0000123]

6. L-isoleucine:2-oxoglutarate transaminase activity, enabled by BAT1 [automatically integrated combinatorial: GO_REF:0000123]
   3-methyl-2-oxobutanoate + L-glutamate(1-) => 2-oxoglutarate(2-) + L-valine zwitterion [GO_REF:0000123]
   occurs in: cytosol [GO_REF:0000123]
   part of: branched-chain amino acid biosynthetic process [GO_REF:0000123]

7. 2-isopropylmalate synthase activity, enabled by LEU4 [automatically integrated combinatorial: GO_REF:0000123]
   3-methyl-2-oxobutanoate + water + acetyl-CoA(4-) => (2S)-2-isopropylmalate(2-) + hydron + coenzyme A(4-) [GO_REF:0000123]
   occurs in: cytosol [GO_REF:0000123]
   part of: branched-chain amino acid biosynthetic process [GO_REF:0000123]
   provides input for step 8 (LEU1 3-isopropylmalate dehydratase activity) [automatically integrated combinatorial: GO_REF:0000123]

8. 3-isopropylmalate dehydratase activity, enabled by LEU1 [automatically integrated combinatorial: GO_REF:0000123]
   (2S)-2-isopropylmalate(2-) => (2R,3S)-3-isopropylmalate(2-) [GO_REF:0000123]
   occurs in: cytosol [GO_REF:0000123]
   part of: branched-chain amino acid biosynthetic process [GO_REF:0000123]
   provides input for step 9 (LEU2 3-isopropylmalate dehydrogenase activity) [automatically integrated combinatorial: GO_REF:0000123]

9. 3-isopropylmalate dehydrogenase activity, enabled by LEU2 [automatically integrated combinatorial: GO_REF:0000123]
   (2R,3S)-3-isopropylmalate(2-) + NAD(1-) => carbon dioxide + 4-methyl-2-oxopentanoate + NADH(2-) [GO_REF:0000123]
   occurs in: cytosol [GO_REF:0000123]
   part of: branched-chain amino acid biosynthetic process [GO_REF:0000123]
   provides input for step 11 (BAT1 L-isoleucine:2-oxoglutarate transaminase activity) [automatically integrated combinatorial: GO_REF:0000123]; step 10 (BAT2 L-isoleucine:2-oxoglutarate transaminase activity) [automatically integrated combinatorial: GO_REF:0000123]

10. L-isoleucine:2-oxoglutarate transaminase activity, enabled by BAT2 [automatically integrated combinatorial: GO_REF:0000123]
   4-methyl-2-oxopentanoate + L-glutamate(1-) => L-leucine zwitterion + 2-oxoglutarate(2-) [GO_REF:0000123]
   occurs in: cytosol [GO_REF:0000123]
   part of: branched-chain amino acid biosynthetic process [GO_REF:0000123]

11. L-isoleucine:2-oxoglutarate transaminase activity, enabled by BAT1 [automatically integrated combinatorial: GO_REF:0000123]
   4-methyl-2-oxopentanoate + L-glutamate(1-) => 2-oxoglutarate(2-) + L-leucine zwitterion [GO_REF:0000123]
   occurs in: cytosol [GO_REF:0000123]
   part of: branched-chain amino acid biosynthetic process [GO_REF:0000123]

12. threonine deaminase activity, enabled by ILV1 [automatically integrated combinatorial: GO_REF:0000123]
   L-threonine zwitterion => 2-oxobutanoate + ammonium [GO_REF:0000123]
   occurs in: cytosol [GO_REF:0000123]
   part of: branched-chain amino acid biosynthetic process [GO_REF:0000123]
   provides input for step 13 (CPX-3034 acetolactate synthase activity) [automatically integrated combinatorial: GO_REF:0000123]

13. acetolactate synthase activity, enabled by CPX-3034 [automatically integrated combinatorial: GO_REF:0000123]
   pyruvate + hydron + 2-oxobutanoate => carbon dioxide + (S)-2-acetyl-2-hydroxybutanoate [GO_REF:0000123]
   occurs in: cytosol [GO_REF:0000123]
   part of: branched-chain amino acid biosynthetic process [GO_REF:0000123]
   provides input for step 14 (ILV5 ketol-acid reductoisomerase activity) [automatically integrated combinatorial: GO_REF:0000123]

14. ketol-acid reductoisomerase activity, enabled by ILV5 [automatically integrated combinatorial: GO_REF:0000123]
   hydron + (S)-2-acetyl-2-hydroxybutanoate + NADPH(4-) => (2R,3R)-2,3-dihydroxy-3-methylpentanoate + NADP(3-) [GO_REF:0000123]
   occurs in: cytosol [GO_REF:0000123]
   part of: branched-chain amino acid biosynthetic process [GO_REF:0000123]
   provides input for step 15 (ILV3 dihydroxy-acid dehydratase activity) [automatically integrated combinatorial: GO_REF:0000123]

15. dihydroxy-acid dehydratase activity, enabled by ILV3 [automatically integrated combinatorial: GO_REF:0000123]
   (2R,3R)-2,3-dihydroxy-3-methylpentanoate => water + (S)-3-methyl-2-oxovalerate [GO_REF:0000123]
   occurs in: cytosol [GO_REF:0000123]
   part of: branched-chain amino acid biosynthetic process [GO_REF:0000123]
   provides input for step 17 (BAT1 L-isoleucine:2-oxoglutarate transaminase activity) [automatically integrated combinatorial: GO_REF:0000123]; step 16 (BAT2 L-isoleucine:2-oxoglutarate transaminase activity) [automatically integrated combinatorial: GO_REF:0000123]

16. L-isoleucine:2-oxoglutarate transaminase activity, enabled by BAT2 [automatically integrated combinatorial: GO_REF:0000123]
   (S)-3-methyl-2-oxovalerate + L-glutamate(1-) => L-isoleucine zwitterion + 2-oxoglutarate(2-) [GO_REF:0000123]
   occurs in: cytosol [GO_REF:0000123]
   part of: branched-chain amino acid biosynthetic process [GO_REF:0000123]

17. L-isoleucine:2-oxoglutarate transaminase activity, enabled by BAT1 [automatically integrated combinatorial: GO_REF:0000123]
   L-glutamate(1-) + (S)-3-methyl-2-oxovalerate => 2-oxoglutarate(2-) + L-isoleucine zwitterion [GO_REF:0000123]
   occurs in: cytosol [GO_REF:0000123]
   part of: branched-chain amino acid biosynthetic process [GO_REF:0000123]

Gene products: BAT1, BAT2, CPX-3034, ILV1, ILV3, ILV5, LEU1, LEU2, LEU4, LEU9

Model: superpathway of branched chain amino acid biosynthesis